Pathway: heme O biosynthesis
Organism: Ehrlichia ruminantium (strain Welgevonden)

Class: Porphyrin-containing compound metabolism

Sub-pathway: heme O from protoheme
Step 1 of 1: Protoheme IX farnesyltransferase, gene ctaB (Erum7750), UniProt Q5HAA6, EC 2.5.1.141
  heme b + (2E,6E)-farnesyl diphosphate + H2O = Fe(II)-heme o + diphosphate [RHEA:28070]
  Location: Cell inner membrane; Multi-pass membrane protein
  Evidence for the pathway: by sequence model
